# hsa-miR-5583-3p

Organism: Homo sapiens
Source: miRTarBase
Content: experimentally tested microRNA to target interactions; genes are those of the organism named

Weak evidence from HITS-CLIP, PMID 19536157 (3):
- BBOX1 (gamma-butyrobetaine hydroxylase 1)
- KLHL5 (kelch like family member 5)
- KCNS2 (potassium voltage-gated channel modifier subfamily S member 2)

Weak evidence from HITS-CLIP, PMID 21572407 (2):
- BACH2 (BACH transcriptional regulator 2)
- ADD2 (adducin 2)

Weak evidence from HITS-CLIP, PMID 22927820 (1):
MKLN1

Weak evidence from HITS-CLIP, PMID 23313552 (8):
- OLA1 (Obg like ATPase 1)
- ZNF652 (zinc finger protein 652)
- APOC3 (apolipoprotein C3)
- JARID2 (jumonji and AT-rich interaction domain containing 2)
- WDR13 (WD repeat domain 13)
- MBNL1 (muscleblind like splicing regulator 1)
- CYBRD1 (cytochrome b reductase 1)
- FZD2 (frizzled class receptor 2)

Weak evidence from HITS-CLIP, PMID 23824327 (6):
- AGAP9 (ArfGAP with GTPase domain, ankyrin repeat and PH domain 9)
- CTSV (cathepsin V)
- LAX1 (lymphocyte transmembrane adaptor 1)
- LRCH1 (leucine rich repeats and calponin homology domain containing 1)
- LRP2BP (LRP2 binding protein)
- ZNF486 (zinc finger protein 486)

Weak evidence from HITS-CLIP, PMID 27418678 (2):
B3GAT2, DNAL1

Weak evidence from PAR-CLIP, HITS-CLIP, PMID 21572407 (1):
ATP7A

Weak evidence from PAR-CLIP, PMID 20371350 (7):
ZNF28, KCNC4, RHOA, CDC27, ATP5MC3, LRRC58, TNFRSF21

Weak evidence from PAR-CLIP, PMID 21572407 (14):
- B3GNT2 (UDP-GlcNAc:betaGal beta-1,3-N-acetylglucosaminyltransferase 2)
- BOLA3 (bolA family member 3)
- BRAP (BRCA1 associated protein)
- HSPA13 (heat shock protein family A (Hsp70) member 13)
- MBNL2 (muscleblind like splicing regulator 2)
- MIB1 (MIB E3 ubiquitin protein ligase 1)
- MXD1 (MAX dimerization protein 1)
- MYLIP (myosin regulatory light chain interacting protein)
- PIGW (phosphatidylinositol glycan anchor biosynthesis class W)
- PITX2 (paired like homeodomain 2)
- PM20D2 (peptidase M20 domain containing 2)
- PMAIP1 (phorbol-12-myristate-13-acetate-induced protein 1)
- PTPRD (protein tyrosine phosphatase receptor type D)
- SDHD (succinate dehydrogenase complex subunit D)

Weak evidence from PAR-CLIP, PMID 22012620 (9):
ARL10, CCNB1, CNBP, ELP3, KLRD1, MEAK7, RRP8, SGTB, TRIM4

Weak evidence from PAR-CLIP, PMID 22100165 (1):
- ZNF623 (zinc finger protein 623)

Weak evidence from PAR-CLIP, PMID 22291592 (1):
PIK3C3

Weak evidence from PAR-CLIP, PMID 23446348 (12):
ABCF1, C11orf58, CCNT1, CSMD1, DDX55, EIF4A2, LYSMD3, MTRNR2L6, PPP2CA, RCAN3, ZFP62, ZNF12

Weak evidence from PAR-CLIP, PMID 23592263 (13):
- ATL3 (atlastin GTPase 3)
- BCL2L11 (BCL2 like 11)
- E2F3 (E2F transcription factor 3)
- INSIG2 (insulin induced gene 2)
- NCOA3 (nuclear receptor coactivator 3)
- NDUFB6 (NADH:ubiquinone oxidoreductase subunit B6)
- RASAL2 (RAS protein activator like 2)
- RIF1 (replication timing regulatory factor 1)
- SLC38A1 (solute carrier family 38 member 1)
- SMG1 (SMG1 nonsense mediated mRNA decay associated PI3K related kinase)
- XIAP (X-linked inhibitor of apoptosis)
- YTHDC1 (YTH N6-methyladenosine RNA binding protein C1)
- ZBTB38 (zinc finger and BTB domain containing 38)

Weak evidence from PAR-CLIP, PMID 24398324 (2):
RFWD3, RNFT1

Weak evidence from PAR-CLIP, PMID 26701625 (4):
- ULBP2 (UL16 binding protein 2)
- CD302 (CD302 molecule)
- LY75-CD302 (LY75-CD302 readthrough)
- LY75 (lymphocyte antigen 75)

Weak evidence from PAR-CLIP, PMID 27292025 (6):
- ATP5F1A (ATP synthase F1 subunit alpha)
- RASGRP1 (RAS guanyl releasing protein 1)
- KNTC1 (kinetochore associated 1)
- SNIP1 (Smad nuclear interacting protein 1)
- POLI (DNA polymerase iota)
- LOX (lysyl oxidase)
